# S-adenosyl-L-methionine:guanidinoacetate N-methyltransferase
KEGG reaction R01883

Equation:
S-Adenosyl-L-methionine + Guanidinoacetate <=> S-Adenosyl-L-homocysteine + Creatine

Compounds:
S-Adenosyl-L-methionine (C00019, C15H22N6O5S)
S-Adenosyl-L-homocysteine (C00021, C14H20N6O5S)
Creatine (C00300, C4H9N3O2)
Guanidinoacetate (C00581, C3H7N3O2)

Substrate-product pairs:
S-Adenosyl-L-methionine / S-Adenosyl-L-homocysteine (RC00003)
Creatine / Guanidinoacetate (RC00614)

Pathways:
Glycine, serine and threonine metabolism (map00260)
Arginine and proline metabolism (map00330)
Metabolic pathways (map01100)

Modules:
Creatine pathway (M00047)

Enzymes:
guanidinoacetate N-methyltransferase (EC 2.1.1.2)

Orthologs:
guanidinoacetate N-methyltransferase (GAMT, K00542): human GAMT

Cross-references:
RHEA: 10659
